Compound: 4-Sulfocatechol
KEGG compound C06674

[Properties]
- Formula: C6H6O5S
- Exact mass: 189.9936
- Mol weight: 190.18

[Reactions]
- 4-Sulfocatechol + Oxygen <=> 3-Sulfomuconate (R05278, EC 1.13.11.-)
- 4-Aminobenzenesulfonate + Oxygen + 2 H+ <=> 4-Sulfocatechol + Ammonia (R05279, EC 1.14.12.-)

[Pathways]
- Aminobenzoate degradation (map00627)
- Microbial metabolism in diverse environments (map01120)

[Cross-references]
- CAS: 7134-09-0
- PubChem: 8899
- ChEBI: 20478 27758
- PDB-CCD: 4SX[PDBj]
- J-GLOBAL: J166.321F
